MNXR202948: reaction in the MetaNetX namespace

Reaction: an alpha-D-Man-(1->2)-alpha-D-Man-(1->2)-alpha-D-Man-(1->3)-[alpha-D-Man-(1->6)]-beta-D-Man-(1->4)-beta-D-GlcNAc-(1->4)-alpha-D-GlcNAc-diphospho-di-trans,poly-cis-dolichol [side 1] = an alpha-D-Man-(1->2)-alpha-D-Man-(1->2)-alpha-D-Man-(1->3)-[alpha-D-Man-(1->6)]-beta-D-Man-(1->4)-beta-D-GlcNAc-(1->4)-alpha-D-GlcNAc-diphospho-di-trans,poly-cis-dolichol [side 2]
Mass and charge balanced. Transport between compartments.
Compounds:
- an alpha-D-Man-(1->2)-alpha-D-Man-(1->2)-alpha-D-Man-(1->3)-[alpha-D-Man-(1->6)]-beta-D-Man-(1->4)-beta-D-GlcNAc-(1->4)-alpha-D-GlcNAc-diphospho-di-trans,poly-cis-dolichol (MNXM1560886; rheaP:19516)

The same reaction in each source database:
- Rhea 79015: an alpha-D-Man-(1->2)-alpha-D-Man-(1->2)-alpha-D-Man-(1->3)-[alpha-D-Man-(1->6)]-beta-D-Man-(1->4)-beta-D-GlcNAc-(1->4)-alpha-D-GlcNAc-diphospho-di-trans,poly-cis-dolichol(in) = an alpha-D-Man-(1->2)-alpha-D-Man-(1->2)-alpha-D-Man-(1->3)-[alpha-D-Man-(1->6)]-beta-D-Man-(1->4)-beta-D-GlcNAc-(1->4)-alpha-D-GlcNAc-diphospho-di-trans,poly-cis-dolichol(out)
